Pyocyanine biosynthesis: steps and enzymes across species

Class: Secondary metabolite biosynthesis. Curated in 1 organisms.

Members:
- Anthranilate synthase component 1, pyocyanine specific (EC 4.1.3.27), 1 protein: chorismate + L-glutamine = anthranilate + pyruvate + L-glutamate + H(+)
- Anthranilate synthase component 2, pyocyanine specific (EC 4.1.3.27), 1 protein: chorismate + L-glutamine = anthranilate + pyruvate + L-glutamate + H(+)
- Trans-2,3-dihydro-3-hydroxyanthranilate isomerase (EC 5.3.3.17), 1 protein: (5S,6S)-6-amino-5-hydroxycyclohexa-1,3-diene-1-carboxyate = (1R,6S)-6-amino-5-oxocyclohex-2-ene-1-carboxylate
- Phenazine-1-carboxylate N-methyltransferase (EC 2.1.1.327), 1 protein: phenazine-1-carboxylate + S-adenosyl-L-methionine = 5-methyl-phenazine-1-carboxylate + S-adenosyl-L-homocysteine
- 5-methylphenazine-1-carboxylate 1-monooxygenase (EC 1.14.13.218), 1 protein: 5-methyl-phenazine-1-carboxylate + NADH + O2 + 2 H(+) = pyocyanin + CO2 + NAD(+) + H2O
